Organism: Homo sapiens

Regulation collected from pathway and interaction resources:
MYC (Myc proto-oncogene protein) activates [this gene product] [SPIKE; PMID 17093053]
AR (Androgen receptor) regulates transcription of [this gene product] [HTRIdb; PMID 20610535]
Binding partners, no direction known: CAMLG [HINT, HuRI; PMID 32910895]

Intercellular roles and location: intracellular, receptor, transmembrane

Target: GET1
Identifier: O00258
Protein name: Guided entry of tail-anchored proteins factor 1